Vitamin B6 metabolism in an unnamed organism
Subsystem of iRhto1108C (BioModels MODEL2408140001), a genome-scale metabolic model of an unnamed organism. It holds 9 reactions and 5 genes.
The model assigns no subsystems; reactions are grouped by the KEGG pathway of their KEGG reaction, so a group may be only a fragment of its pathway.

- H2O + 4-(phosphonooxy)-L-threonine -> 4-hydroxy-L-threonine + phosphate in the cytoplasm. 4-hydroxy-L-threonine synthase (EC 4.2.3.1), encoded by THR4.
- oxygen + pyridoxine -> hydrogen peroxide + pyridoxal in the cytoplasm. pyridoxine oxidase (EC 1.4.3.5), encoded by PDX3.
- NADP(+) + pyridoxine <-> H+ + NADPH + pyridoxal in the cytoplasm. pyridoxin:NADP+ 4-oxidoreductase (EC 1.1.1.65), encoded by rt3182 or rt6001.
- ATP + pyridoxal -> ADP + H+ + pyridoxal 5'-phosphate in the cytoplasm. pyridoxal kinase (EC 2.7.1.35), encoded by BUD16.
- ATP + pyridoxine -> ADP + H+ + pyridoxine 5'-phosphate in the cytoplasm. pyridoxine kinase (EC 2.7.1.35), encoded by BUD16.
- oxygen + pyridoxine 5'-phosphate -> hydrogen peroxide + pyridoxal 5'-phosphate in the cytoplasm. pyridoxine 5'-phosphate oxidase (EC 1.4.3.5), encoded by PDX3.
- H2O + oxygen + pyridoxamine 5'-phosphate -> hydrogen peroxide + ammonium + pyridoxal 5'-phosphate in the cytoplasm. pyridoxamine 5'-phosphate oxidase (EC 1.4.3.5), encoded by PDX3.
- H2O + pyridoxamine 5'-phosphate -> phosphate + pyridoxamine in the cytoplasm. pyridoxamine phosphatase (EC 3.1.3.74), no gene assigned.
- ATP + pyridoxamine -> ADP + H+ + pyridoxamine 5'-phosphate in the cytoplasm. pyridoxamine kinase (EC 2.7.1.35), encoded by BUD16.